MNXR134229: reaction in the MetaNetX namespace

Reaction: nitrite + H2O = nitrate
Not balanced or not checked.
Compounds:
- nitrite (MNXM107; chebi:16301), NO2, charge -1, SMILES O=N[O-]
- H2O (WATER; mnx:WATER), H2O, charge 0, SMILES [H]O[H]
- nitrate (MNXM732398; chebi:17632), NO3, charge -1, SMILES O=[N+]([O-])[O-]

The same reaction in each source database:
- ModelSEED rxn00574: H2O + Nitrite = 3 H+ + Nitrate
